MNXR198025: reaction in the MetaNetX namespace

Reaction: 13-Hydroxylupanine = lupanine
Not balanced or not checked.
Compounds:
- 13-Hydroxylupanine (MNXM1371286; keggC:C02621), C15H24N2O2, charge 0, SMILES O=C1CCC[C@@H]2[C@H]3C[C@@H](CN12)[C@@H]1C[C@@H](O)CCN1C3
- lupanine (MNXM1371490; chebi:64261), C15H25N2O, charge 1, SMILES O=C1CCC[C@@H]2[C@H]3C[C@@H](CN12)[C@@H]1CCCC[NH+]1C3

The same reaction in each source database:
- KEGG R09050: Lupanine <=> 13-Hydroxylupanine
